A drug

Properties
Formula: C17H28N2O
Exact mass: 276.2202
Mol weight: 276.42

Efficacy
Anesthetic (local)

Targets
SCN1A
SCN2A
SCN3A
SCN4A
SCN5A
SCN8A
SCN9A
SCN10A

Pathways of the targets
Dopaminergic synapse (hsa04728)

Class
Neuropsychiatric agent
DG02030  Anesthetics
DG01675  Local anesthetic
DG01673  Amide type local anesthetic

Name of this drug: Etidocaine (USAN/INN)
KEGG drug D04095

Classification
Anatomical Therapeutic Chemical (ATC) classification > N NERVOUS SYSTEM > N01 ANESTHETICS > N01B ANESTHETICS, LOCAL > N01BB Amides > N01BB07 Etidocaine
Drug groups > Neuropsychiatric agent > DG02030  Anesthetics > DG01675  Local anesthetic > DG01673  Amide type local anesthetic > DG00804  Etidocaine
Target-based classification of drugs > Ion channels > Voltage-gated ion channels > Sodium channels > SCN1A
Target-based classification of drugs > Ion channels > Voltage-gated ion channels > Sodium channels > SCN2A
Target-based classification of drugs > Ion channels > Voltage-gated ion channels > Sodium channels > SCN3A
Target-based classification of drugs > Ion channels > Voltage-gated ion channels > Sodium channels > SCN4A
Target-based classification of drugs > Ion channels > Voltage-gated ion channels > Sodium channels > SCN5A
Target-based classification of drugs > Ion channels > Voltage-gated ion channels > Sodium channels > SCN8A
Target-based classification of drugs > Ion channels > Voltage-gated ion channels > Sodium channels > SCN9A
Target-based classification of drugs > Ion channels > Voltage-gated ion channels > Sodium channels > SCN10A

Comment
Same as: C07530
ATC code: N01BB07
Chemical structure group: DG00804

Cross-references
CAS: 36637-18-0
PubChem: 47206048
ChEBI: 4904
LigandBox: D04095
J-GLOBAL: J369.232I
